Pathway of catecholamine biosynthesis
Part and Parcel of the Cardiac Autonomic Nerve System: Unravelling Its Cellular Building Blocks during Development. Anna M. D. Végh, et al. J Cardiovasc Dev Dis. 2016 Sep;3(3):28. PMC5715672, F3

Pathway of catecholamine biosynthesis. Synthesis of epinephrine and norepinephrine is regulated by catecholamine synthesizing enzymes. Synthesis of catecholamines starts with conversion of phenylalanine to l-tyrosine, which is converted to l-dopa by tyrosine hydroxylase (TH). l-dopa is processed to dopamine by l-aromatic amino acid decarboxylase (AAAD), from where norepinephrine is formed by dopamine-β-hydroxylase (DBH). Finally, epinephrine is synthesized by addition of a methyl group to norepinephrine by phenylethanolamine-N-methyltransferase (PNMT). Norepinephrine and epinephrine both act as neurotransmitters for sympathetic innervation.

Automatic matches of the figure's words to Homo sapiens gene names (unchecked): TH, DBH, PNMT
